DSP (desmoplakin)
Signalling relations curated in SPIKE. Organism: Homo sapiens.

- Upstream: PRKDC regulates (effect not stated) DSP by mrna stability [Olsen 2010, PMID 20068231]
- Upstream: ATR regulates (effect not stated) DSP by phosphorylation [Olsen 2010, PMID 20068231]
- Upstream: ATM regulates (effect not stated) DSP by phosphorylation. Shelly [Olsen 2010, PMID 20068231]
- Interacts with: YWHAZ [PMID 15161933]; MAP3K8 (Y2H) [PMID 17145710]; PRKCE (Y2H) [PMID 20936779]; RELB (Y2H) [PMID 14743216, 17145710]; PKP4 [PMID 12047349]; STK24 (Y2H) [PMID 17145710, 17353931]; CSH1 (Y2H) [PMID 17145710]; PPP4C (Y2H) [PMID 17145710]; JUP (Y2H) [PMID 17145710]; UBAC1 (IP) [PMID 17353931]; PSTPIP1 (Y2H) [PMID 17145710]; AKR1B1 (Y2H) [PMID 17145710]; ZNRD2 (Y2H) [PMID 17145710]; IKBKE (Y2H) [PMID 14743216, 17145710]; NFKB2 (Y2H) [PMID 14743216, 17145710]; NFKB1 (IP) [PMID 14743216]; NFKBIB (Y2H) [PMID 17145710]